histidine synthesis in an organism that the file does not name
Subsystem of OptFlux repository model iJK849, a genome-scale metabolic model of an organism that the file does not name. It holds 1 reaction.

1. histidinol dehydrogenase
   histol + 2 Nicotinamide adenine dinucleotide + H2O -> his + 2 Nicotinamide adenine dinucleotide - reduced + 2 H+  (cytosol)